Organism: Plasmodium falciparum 3D7
Source: Malaria Parasite Metabolic Pathways (MPMP)

Proteins in the map:
- PF3D7_0100600: rifin PIR protein
- PF3D7_0100700: Plasmodium exported protein, unknown function, fragment
- PF3D7_0100900: rifin PIR protein
- PF3D7_0101100: exported protein family 4 Plasmodium exported protein (hyp5), unknown function
- PF3D7_0101600: PIR protein rifin
- PF3D7_0101800: stevor PIR protein
- PF3D7_0102500: erythrocyte binding antigen-181
- PF3D7_0107300: conserved plasmodium protein, unknown function
- PF3D7_0113000: glutamic acid-rich protein
- PF3D7_0113300
- PF3D7_0113800: DBL containing protein, unknown function
- PF3D7_0113900: Plasmodium exported protein (hyp8)
- PF3D7_0114100: Pfmc-2TM Maurer's cleft two transmembrane protein
- PF3D7_0114500: Plasmodium exported protein (hyp10), unknown function
- PF3D7_0114700: rifin PIR protein
- PF3D7_0114800: Plasmodium exported protein (hyp7), unknown function
- PF3D7_0115100: Plasmodium exported protein (PHISTa), unknown function
- PF3D7_0115200: rifin PIR protein
- PF3D7_0115300: rifin
- PF3D7_0115400: stevor PIR protein
- PF3D7_0115700: erythrocyte membrane protein 1, PfEMP1
- PF3D7_0200300: erythrocyte membrane protein 1 (PfEMP1), exon 2
- PF3D7_0200400: stevor PIR protein
- PF3D7_0200500: rifin PIR protein
- PF3D7_0201000: rifin PIR protein
- PF3D7_0201100: Plasmodium exported protein, unknown function, fragment
- PF3D7_0201200: PIR protein rifin
- PF3D7_0201400: Plasmodium exported protein (hyp10), unknown function
- PF3D7_0201500: Plasmodium exported protein (hyp9), unknown function
- PF3D7_0206800: merozoite surface protein 2
- PF3D7_0220500: Plasmodium exported protein (hyp2), unknown function
- PF3D7_0220600: Plasmodium exported protein (hyp9), unknown function
- PF3D7_0220700: Plasmodium exported protein (hyp9), unknown function
- PF3D7_0221200: Plasmodium exported protein (hyp15), unknown function
- PF3D7_0221400: PIR protein stevor
- PF3D7_0222500
- PF3D7_0222800: PIR protein stevor
- PF3D7_0223100: PIR protein rifin
- PF3D7_0223200: rifin
- PF3D7_0223300: erythrocyte membrane protein 1 (PfEMP1), exon 2
- PF3D7_0223400: rifin PIR protein
- PF3D7_0223500: erythrocyte membrane protein 1, PfEMP1
- PF3D7_0300100: erythrocyte membrane protein 1, PfEMP1
- PF3D7_0300600: Plasmodium exported protein, unknown function, fragment
- PF3D7_0300700: rifin
- PF3D7_0300800: rifin PIR protein
- PF3D7_0301400: Plasmodium exported protein, unknown function
- PF3D7_0301600: Plasmodium exported protein (hyp1), unknown function gametocyte exported protein 21
- PF3D7_0304700: conserved Plasmodium protein, unknown function
- PF3D7_0312900: hypothetical protein
- PF3D7_0318700: conserved plasmodium protein, unknown function
- PF3D7_0324100: Pfmc-2TM Maurer's cleft two transmembrane protein
- PF3D7_0324200: Plasmodium exported protein (hyp4), unknown function exported protein family 3
- PF3D7_0324300: Plasmodium exported protein (hyp5), unknown function exported protein family 4
- PF3D7_0324500: rifin
- PF3D7_0324600: PIR protein stevor
- PF3D7_0324800: rifin
- PF3D7_0324900: erythrocyte membrane protein 1, PfEMP1
- PF3D7_0400400: erythrocyte membrane protein 1, PfEMP1
- PF3D7_0400700: PIR protein rifin
- PF3D7_0400800: PIR protein stevor
- PF3D7_0400900: rifin
- PF3D7_0401200: rifin
- PF3D7_0401300: rifin
- PF3D7_0402000: Plasmodium exported protein (PHISTa), unknown function
- PF3D7_0402400: Plasmodium exported protein, unknown function gametocyte exported protein 18
- PF3D7_0402900: probable protein, unknown function
- PF3D7_0412700: erythrocyte membrane protein 1, PfEMP1
- PF3D7_0413100: erythrocyte membrane protein 1, PfEMP1
- PF3D7_0413200: PIR protein rifin
- PF3D7_0413300: rifin
- PF3D7_0420700: erythrocyte membrane protein 1, PfEMP1
- PF3D7_0421100: erythrocyte membrane protein 1, PfEMP1
- PF3D7_0421300: erythrocyte membrane protein 1, PfEMP1
- PF3D7_0423900: probable protein, unknown function
- PF3D7_0424100: reticulocyte binding protein homologue 5
- PF3D7_0424200: reticulocyte binding protein homologue 4
- PF3D7_0424500: serine/threonine protein kinase, FIKK family
- PF3D7_0424700: serine/threonine protein kinase, FIKK family
- PF3D7_0424900: Plasmodium exported protein (PHISTa), unknown function
- PF3D7_0425100: Plasmodium exported protein (hyp6), unknown function
- PF3D7_0425200: Plasmodium exported protein (hyp15), unknown function
- PF3D7_0425400: Plasmodium exported protein (PHISTa), unknown function
- PF3D7_0425500: PIR protein stevor
- PF3D7_0425700: rifin PIR protein
- PF3D7_0425900: PIR protein rifin
- PF3D7_0500100: erythrocyte membrane protein 1, PfEMP1
- PF3D7_0500400: rifin
- PF3D7_0500500: PIR protein rifin
- PF3D7_0500900: serine/threonine protein kinase, FIKK family
- PF3D7_0501000: Plasmodium exported protein, unknown function
- PF3D7_0532600: Plasmodium exported protein, unknown function
- PF3D7_0532900: PIR protein rifin
- PF3D7_0600600: erythrocyte membrane protein 1 (PfEMP1), exon 2
- PF3D7_0600700: rifin PIR protein
- PF3D7_0601000: exported protein family 4 Plasmodium exported protein (hyp5), unknown function
- PF3D7_0601100: exported protein family 3 Plasmodium exported protein (hyp4), unknown function
- PF3D7_0601200: Pfmc-2TM Maurer's cleft two transmembrane protein
- PF3D7_0606800: VFT protein
- PF3D7_0617400: erythrocyte membrane protein 1, PfEMP1
- PF3D7_0617600: PIR protein stevor
- PF3D7_0617700: rifin PIR protein
- PF3D7_0631400: Pfmc-2TM Maurer's cleft two transmembrane protein
- PF3D7_0631500: Plasmodium exported protein (hyp4), unknown function exported protein family 3
- PF3D7_0631600: Plasmodium exported protein (hyp5), unknown function exported protein family 4
- PF3D7_0631800: rifin
- PF3D7_0631900: stevor PIR protein
- PF3D7_0632000: rifin
- PF3D7_0632100: rifin
- PF3D7_0632200: rifin
- PF3D7_0632300: PIR protein rifin
- PF3D7_0632400: rifin
- PF3D7_0632500: erythrocyte membrane protein 1, PfEMP1
- PF3D7_0632700: rifin
- PF3D7_0700200: PIR protein rifin
- PF3D7_0700500: rifin
- PF3D7_0700800: Pfmc-2TM Maurer's cleft two transmembrane protein
- PF3D7_0701100: rifin
- PF3D7_0701500: Plasmodium exported protein (hyp4), unknown function exported protein family 3
- PF3D7_0701600: Pfmc-2TM Maurer's cleft two transmembrane protein
- PF3D7_0701800: PIR protein rifin
- PF3D7_0701900: Plasmodium exported protein, unknown function
- PF3D7_0702000: Plasmodium exported protein (hyp12), unknown function
- PF3D7_0702300: sporozoite threonine and asparagine-rich protein
- PF3D7_0702500: Plasmodium exported protein, unknown function
- PF3D7_0711700: erythrocyte membrane protein 1, PfEMP1
- PF3D7_0712000: erythrocyte membrane protein 1, PfEMP1
- PF3D7_0712300: erythrocyte membrane protein 1, PfEMP1
- PF3D7_0712800: erythrocyte membrane protein 1, PfEMP1
- PF3D7_0712900: erythrocyte membrane protein 1, PfEMP1
- PF3D7_0713000: rifin PIR protein
- PF3D7_0713100: Pfmc-2TM Maurer's cleft two transmembrane protein
- PF3D7_0726100: Plasmodium exported protein, unknown function
- PF3D7_0726200: serine/threonine protein kinase, FIKK family
- PF3D7_0730800: Plasmodium exported protein, unknown function
- PF3D7_0730900: EMP1-trafficking protein
- PF3D7_0731200: Plasmodium exported protein, unknown function
- PF3D7_0731700: Plasmodium exported protein (hyp9), unknown function
- PF3D7_0732000: PIR protein stevor
- PF3D7_0732200: rifin PIR protein
- PF3D7_0732300: PIR protein rifin
- PF3D7_0732400: PIR protein rifin
- PF3D7_0732500: rifin PIR protein
- PF3D7_0732600: Plasmodium exported protein, unknown function, fragment
- PF3D7_0732700: rifin
- PF3D7_0732900: PIR protein rifin
- PF3D7_0733000: erythrocyte membrane protein 1, PfEMP1
- PF3D7_0800100: erythrocyte membrane protein 1, PfEMP1
- PF3D7_0800200: erythrocyte membrane protein 1, PfEMP1
- PF3D7_0800300: erythrocyte membrane protein 1, PfEMP1
- PF3D7_0800400: rifin PIR protein
- PF3D7_0800500: PIR protein rifin
- PF3D7_0800600: Plasmodium exported protein (PHISTa), unknown function
- PF3D7_0800800: Plasmodium exported protein (hyp7), unknown function
- PF3D7_0801400: conserved plasmodium protein, unknown function
- PF3D7_0805700: serine/threonine protein kinase, FIKK family
- PF3D7_0808600: erythrocyte membrane protein 1, PfEMP1
- PF3D7_0808700: erythrocyte membrane protein 1, PfEMP1
- PF3D7_0808800: PIR protein rifin
- PF3D7_0808900: rifin PIR protein
- PF3D7_0812900: conserved plasmodium protein, unknown function
- PF3D7_0829500: conserved Plasmodium protein, unknown function
- PF3D7_0830700: Plasmodium exported protein (hyp9), unknown function
- PF3D7_0830900: Plasmodium exported protein, unknown function
- PF3D7_0831300: gametocyte exported protein 13 Plasmodium exported protein, unknown function
- PF3D7_0831400: Plasmodium exported protein, unknown function
- PF3D7_0831500: Plasmodium exported protein (PHIST), unknown function
- PF3D7_0831800: histidine-rich protein II
- PF3D7_0832000: PIR protein stevor
- PF3D7_0832200: Plasmodium exported protein (PHISTa-like), unknown function
- PF3D7_0832300: Plasmodium exported protein (PHISTa-like), unknown function
- PF3D7_0832400: PIR protein stevor
- PF3D7_0832500: PIR protein rifin
- PF3D7_0832600: stevor PIR protein
- PF3D7_0832900: stevor PIR protein
- PF3D7_0833000: PIR protein rifin
- PF3D7_0833100: rifin PIR protein
- PF3D7_0833200: rifin PIR protein
- PF3D7_0833400: rifin PIR protein
- PF3D7_0833500: erythrocyte membrane protein 1, PfEMP1
- PF3D7_0900100: erythrocyte membrane protein 1, PfEMP1
- PF3D7_0900200: rifin PIR protein
- PF3D7_0900300: PIR protein rifin
- PF3D7_0900400: rifin PIR protein
- PF3D7_0900500: rifin
- PF3D7_0900600: rifin
- PF3D7_0900700: rifin
- PF3D7_0900900: stevor PIR protein
- PF3D7_0901000: rifin
- PF3D7_0901100: rifin
- PF3D7_0901200: Plasmodium exported protein, unknown function, fragment
- PF3D7_0901300: rifin PIR protein
- PF3D7_0901400: rifin
- PF3D7_0901500: rifin
- PF3D7_0901600: PIR protein stevor
- PF3D7_0901700: Plasmodium exported protein (hyp5), unknown function
- PF3D7_0901900: probable protein, unknown function
- PF3D7_0902100: serine/threonine protein kinase, FIKK family
- PF3D7_0902200: serine/threonine protein kinase, FIKK family
- PF3D7_0902300: serine/threonine protein kinase, FIKK family
- PF3D7_0902400: serine/threonine protein kinase, FIKK family
- PF3D7_0902500: serine/threonine protein kinase, FIKK family
- PF3D7_0902600: serine/threonine protein kinase, FIKK family
- PF3D7_0931300: conserved plasmodium protein, unknown function
- PF3D7_0934000: histidine--tRNA ligase, putative
- PF3D7_0935600: gametocytogenesis-implicated protein
- PF3D7_0935900: ring-exported protein 1
- PF3D7_0936600: Plasmodium exported protein (PHISTc), unknown function gametocyte exported protein 5
- PF3D7_0937100: Plasmodium exported protein, unknown function
- PF3D7_0937400: rifin
- PF3D7_0937500: rifin PIR protein
- PF3D7_0937600: erythrocyte membrane protein 1, PfEMP1
- PF3D7_0937700: rifin PIR protein
- PF3D7_1000100: erythrocyte membrane protein 1, PfEMP1
- PF3D7_1000200: PIR protein rifin
- PF3D7_1000400: rifin PIR protein
- PF3D7_1000500: rifin PIR protein
- PF3D7_1000600: rifin PIR protein
- PF3D7_1001000: chondroitin sulfate a ligand; plasmodium exported protein (hyp12)
- PF3D7_1001100: acyl-CoA binding protein, isoform 1, ACBP1
- PF3D7_1001800: Plasmodium exported protein (PHISTc), unknown function
- PF3D7_1004100: conserved plasmodium protein, unknown function
- PF3D7_1016300: glycophorin binding protein
- PF3D7_1016400: serine/threonine protein kinase, FIKK family
- PF3D7_1016900: early transcribed membrane protein 10.3, UIS4
- PF3D7_1017700: conserved Plasmodium protein, unknown function
- PF3D7_1018400: conserved Plasmodium protein, unknown function
- PF3D7_1026600: Armadillo-type fold
- PF3D7_1035100: probable protein, unknown function
- PF3D7_1035300: glutamate-rich protein GLURP
- PF3D7_1035400: merozoite surface protein 3
- PF3D7_1035500: merozoite surface protein 6
- PF3D7_1035600: merozoite surface protein
- PF3D7_1035700: duffy binding-like merozoite surface protein
- PF3D7_1036000: merozoite surface protein 11
- PF3D7_1036300: merozoite surface protein
- PF3D7_1036400: liver stage antigen 1
- PF3D7_1038500: Plasmodium exported protein, unknown function
- PF3D7_1038600: Plasmodium exported protein, unknown function
- PF3D7_1039000: serine/threonine protein kinase, FIKK family
- PF3D7_1039700: Pfmc-2TM Maurer's cleft two transmembrane protein
- PF3D7_1039800: Plasmodium exported protein (hyp4), unknown function exported protein family 3
- PF3D7_1039900: Plasmodium exported protein (hyp5), unknown function exported protein family 4
- PF3D7_1040000: rifin
- PF3D7_1040100: rifin
- PF3D7_1040200: PIR protein stevor
- PF3D7_1040400: rifin
- PF3D7_1040500: rifin
- PF3D7_1040600: rifin
- PF3D7_1040700: PIR protein rifin
- PF3D7_1040900: PIR protein rifin
- PF3D7_1041100: rifin PIR protein
- PF3D7_1041200: rifin PIR protein
- PF3D7_1041300: erythrocyte membrane protein 1, PfEMP1
- PF3D7_1100100: erythrocyte membrane protein 1, PfEMP1
- PF3D7_1100200: erythrocyte membrane protein 1, PfEMP1
- PF3D7_1100300: rifin
- PF3D7_1100400: rifin
- PF3D7_1100800: Pfmc-2TM Maurer's cleft two transmembrane protein
- PF3D7_1101100: PIR protein rifin
- PF3D7_1101200: rifin
- PF3D7_1101300: rifin
- PF3D7_1101500: Plasmodium exported protein (hyp5), unknown function exported protein family 4
- PF3D7_1101600: exported protein family 3 Plasmodium exported protein (hyp4), unknown function
- PF3D7_1101700: Pfmc-2TM Maurer's cleft two transmembrane protein
- PF3D7_1102300: Plasmodium exported protein, unknown function
- PF3D7_1103000: conserved Plasmodium protein, unknown function
- PF3D7_1115800: conserved Plasmodium protein, unknown function
- PF3D7_1129700: conserved Plasmodium protein, unknown function
- PF3D7_1140000: carbonic anhydrase
- PF3D7_1141100: conserved Plasmodium protein, unknown function
- PF3D7_1146300: conserved Plasmodium protein, unknown function
- PF3D7_1147800: membrane associated erythrocyte binding-like protein
- PF3D7_1149100: Plasmodium exported protein, unknown function
- PF3D7_1149300: serine/threonine protein kinase, FIKK family
- PF3D7_1149400: Plasmodium exported protein, unknown function
- PF3D7_1149700: Plasmodium exported protein (PHISTa), unknown function
- PF3D7_1149900: stevor PIR protein
- PF3D7_1150000: PIR protein rifin
- PF3D7_1150200: rifin PIR protein
- PF3D7_1150300: rifin
- PF3D7_1150400: erythrocyte membrane protein 1, PfEMP1
- PF3D7_1200100: erythrocyte membrane protein 1, PfEMP1
- PF3D7_1200200: PIR protein rifin
- PF3D7_1200300: PIR protein rifin
- PF3D7_1200400: erythrocyte membrane protein 1, PfEMP1
- PF3D7_1200500: rifin
- PF3D7_1200600: erythrocyte membrane protein 1, PfEMP1
- PF3D7_1200800: serine/threonine protein kinase, FIKK family
- PF3D7_1201400: Plasmodium exported protein, unknown function
- PF3D7_1207200: zinc finger protein, putative
- PF3D7_1219300: erythrocyte membrane protein 1, PfEMP1
- PF3D7_1223300: DNA gyrase subunit A
- PF3D7_1233200: conserved Plasmodium protein, unknown function
- PF3D7_1240300: erythrocyte membrane protein 1, PfEMP1
- PF3D7_1240400: erythrocyte membrane protein 1, PfEMP1
- PF3D7_1240900: erythrocyte membrane protein 1, PfEMP1
- PF3D7_1252500: Plasmodium exported protein, unknown function
- PF3D7_1252900: Plasmodium exported protein, unknown function
- PF3D7_1253100: Plasmodium exported protein (PHISTa), unknown function
- PF3D7_1253200: hypothetical protein
- PF3D7_1253500: Plasmodium exported protein, unknown function
- PF3D7_1253800: Plasmodium exported protein (PHISTa), unknown function
- PF3D7_1254000: rifin
- PF3D7_1254200: rifin
- PF3D7_1254300: PIR protein stevor
- PF3D7_1254400: rifin
- PF3D7_1254500: rifin
- PF3D7_1254600: stevor PIR protein
- PF3D7_1254700: rifin
- PF3D7_1254800: rifin
- PF3D7_1254900: Plasmodium exported protein, unknown function, fragment
- PF3D7_1255000: rifin PIR protein
- PF3D7_1255100: rifin
- PF3D7_1255200: erythrocyte membrane protein 1, PfEMP1
- PF3D7_1300200: rifin PIR protein
- PF3D7_1300300: erythrocyte membrane protein 1, PfEMP1
- PF3D7_1300400: PIR protein rifin
- PF3D7_1300600: rifin PIR protein
- PF3D7_1300700: PIR protein rifin
- PF3D7_1300900: PIR protein stevor
- PF3D7_1301200: glycophorin binding protein
- PF3D7_1301500: Plasmodium exported protein (PHISTa), unknown function
- PF3D7_1301600: erythrocyte binding antigen-140
- PF3D7_1301700: cx3cl1-binding protein 2, gametocyte exported protein 7, GEXP7
- PF3D7_1301900: Plasmodium exported protein, unknown function
- PF3D7_1302300: Plasmodium exported protein, unknown function
- PF3D7_1312700: conserved plasmodium protein, unknown function
- PF3D7_1319800: conserved plasmodium protein, unknown function
- PF3D7_1334500: MSP7-like protein
- PF3D7_1334700: MSP7-like protein
- PF3D7_1339000: conserved plasmodium protein, unknown function
- PF3D7_1344400: conserved Plasmodium protein, unknown function
- PF3D7_1353200: membrane associated histidine-rich protein 2
- PF3D7_1362700: conserved Plasmodium protein, unknown function
- PF3D7_1371500: probable protein, unknown function
- PF3D7_1371700: serine/threonine protein kinase, FIKK family fikk13
- PF3D7_1371800: Plasmodium exported protein, unknown function
- PF3D7_1371900: Plasmodium exported protein, unknown function
- PF3D7_1372000: Plasmodium exported protein (PHISTa), unknown function
- PF3D7_1372200: histidine-rich protein III
- PF3D7_1372300: Plasmodium exported protein (PHIST), unknown function
- PF3D7_1372600: PIR protein rifin
- PF3D7_1372700: PIR protein rifin
- PF3D7_1372800: stevor PIR protein
- PF3D7_1373000: PIR protein rifin
- PF3D7_1373100: PIR protein rifin
- PF3D7_1373300: PIR protein rifin
- PF3D7_1373400: PIR protein rifin
- PF3D7_1373500: erythrocyte membrane protein 1, PfEMP1
- PF3D7_1400200: PIR protein rifin
- PF3D7_1400300: rifin
- PF3D7_1400400: PIR protein rifin
- PF3D7_1400500: rifin PIR protein
- PF3D7_1400600: rifin PIR protein
- PF3D7_1400700: stevor PIR protein
- PF3D7_1401000: GBPH protein
- PF3D7_1401200: Plasmodium exported protein, unknown function
- PF3D7_1407600: conserved Plasmodium protein, unknown function
- PF3D7_1408300: conserved Plasmodium protein, unknown function
- PF3D7_1409500: conserved Plasmodium protein, unknown function
- PF3D7_1413600: conserved Plasmodium protein, unknown function
- PF3D7_1423500: conserved Plasmodium protein, unknown function
- PF3D7_1428400: WD and tetratricopeptide repeats protein 1, putative
- PF3D7_1431800: apyrase
- PF3D7_1442700: conserved Plasmodium protein, unknown function
- PF3D7_1449200: conserved Plasmodium protein, unknown function
- PF3D7_1460500: conserved Plasmodium protein, unknown function
- PF3D7_1461800
- PF3D7_1471700: conserved Plasmodium protein, unknown function
- PF3D7_1471800: conserved Plasmodium protein, unknown function
- PF3D7_1474000: probable protein, unknown function
- PF3D7_1476000: conserved Plasmodium protein, unknown function
- PF3D7_1476500: probable protein, unknown function
- PF3D7_1476600: Plasmodium exported protein, unknown function
- PF3D7_1477100: Plasmodium exported protein (hyp6), unknown function
- PF3D7_1477200: Plasmodium exported protein (hyp15), unknown function
- PF3D7_1477300: Plasmodium exported protein (PHIST), unknown function
- PF3D7_1477400: Plasmodium exported protein (PHIST), unknown function
- PF3D7_1477700: Plasmodium exported protein (PHISTa), unknown function
- PF3D7_1478000: gametocyte exported protein 17 Plasmodium exported protein (PHISTa), unknown function
- PF3D7_1478600: EMP1-trafficking protein
- PF3D7_1478800: Plasmodium exported protein, unknown function
- PF3D7_1479100: Plasmodium exported protein, unknown function
- PF3D7_1479200: Plasmodium exported protein (PHISTa), unknown function
- PF3D7_1479400: rifin PIR protein
- PF3D7_1479600: PIR protein rifin
- PF3D7_1479700: rifin PIR protein
- PF3D7_1479800: rifin
- PF3D7_1479900: stevor PIR protein
- PF3D7_1480000: rifin PIR protein

This is the pathway Candidate genes related to virulence

Category: Morphology and Pathology > Pathology
